APC/C-mediated degradation of cell cycle proteins

Organism: Homo sapiens
Source: Reactome R-HSA-174143; GO: anaphase-promoting complex-dependent catabolic process (GO:0031145)

The Anaphase Promoting Complex or Cyclosome (APC/C) functions during mitosis to promote sister chromatid separation and mitotic exit through the degradation of mitotic cyclins and securin. This complex is also active in interphase insuring the appropriate length of the G1 phase (reviewed in Peters, 2002). The APC/C contains at least 12 subunits and functions as an ubiquitin-protein ligase (E3) promoting the multiubiquitination of its target proteins (see Gieffers et al., 2001).
In the ubiquitination reaction, ubiquitin is activated by the formation of a thioester bond with the (E1) ubiquitin activating enzyme then transferred to a cysteine residue within the ubiquitin conjugating enzyme (E2) and ultimately to a lysine residue within the target protein, with the aid of ubiquitin-protein ligase activity of the APC/C. The ubiquitin chains generated are believed to target proteins for destruction by the 26S proteasome (Reviewed in Peters, 1994 )
The activity of the APC/C is highly periodic during the cell cycle and is controlled by a combination of regulatory events. The APC/C is activated by phosphorylation and the regulated recruitment of activating subunits and is negatively regulated by sequestration by kinetochore-associated checkpoint proteins. The Emi1 protein associates with Cdh1 and Cdc20, inhibiting the APC/C between G1/S and prophase. RSSA1 may play a similar role in ihibiting the APC during early mitosis.
Following phosphorylation of the APC/C core subunits by mitotic kinases, the activating subunit, Cdc20 is recruited to the APC/C and is responsible for mitotic activities, including the initiation of sister chromatid separation and the timing of exit from mitosis (See Zachariae and Nasmyth, 1999). Substrates of the Cdc20:APC/C complex, which are recognized by a motif known as the destruction box (D box) include Cyclin A, Nek2, Securin and Cyclin B. Degradation of Securin and Cyclin B does not occur until the mitotic spindle checkpoint has been satisfied (see Castro et al. 2005).
Cdc20 is degraded late in mitosis (Reviewed in Owens and Hoyt, 2005). At this time the activating subunit, Cdh1, previously maintained in an inactive phosphorylated state by mitotic kinases, is dephosphorylated and associates with and activates the APC/C. The APC/C:Cdh1 complex recognizes substrates containing a D box, a KEN box (Pfleger and Kirschner, 2000) or a D box activated (DAD) domain (Castro et al., 2002) sequence and promotes the ordered degration of mitotic cyclins and other mitotic proteins culminating with its own ubiquitin-conjugating enzyme (E2) subunit UbcH10 (Rape et al., 2006). This ordered degradation promotes the stability of Cyclin A at the end of G1. This stabilization, in turn, promotes the phosphorylation of Cdh1 and its abrupt dissociation from the APC/C, allowing accumulation of cyclins for the next G1/S transition (Sorensen et al., 2001).
Evidence (PubMed): 12446569, 11336713, 15840442, 12049731, 10465783, 10733526, 15949434, 11340163, 16413484, 15678131, 7985232, 11562348

Part of: Regulation of mitotic cell cycle
Sub-pathways:
- Conversion from APC/C:Cdc20 to APC/C:Cdh1 in late anaphase
- Regulation of APC/C activators between G1/S and early anaphase
- Activation of APC/C and APC/C:Cdc20 mediated degradation of mitotic proteins
- APC/C:Cdh1 mediated degradation of Cdc20 and other APC/C:Cdh1 targeted proteins in late mitosis/early G1
- Autodegradation of Cdh1 by Cdh1:APC/C

Genes (sub-pathways included) (75): ADRM1, ANAPC1, ANAPC10, ANAPC11, ANAPC15, ANAPC16, ANAPC2, ANAPC4, ANAPC5, ANAPC7, AURKA, AURKB, BTRC, BUB1B, BUB3, CCNA1, CCNA2, CCNB1, CDC14A, CDC16, CDC20, CDC23, CDC26, CDC27, CDK1, CDK2, CUL1, FBXO5, FZR1, MAD2L1, NEK2, PLK1, PSMA1, PSMA2, PSMA3, PSMA4, PSMA5, PSMA6, PSMA7, PSMB1, PSMB2, PSMB3, PSMB4, PSMB5, PSMB6, PSMB7, PSMC1, PSMC2, PSMC3, PSMC4, PSMC5, PSMC6, PSMD1, PSMD11, PSMD12, PSMD13, PSMD14, PSMD2, PSMD3, PSMD6, PSMD7, PSMD8, PTTG1, RB1, RPS27A, SEM1, SKP1, SKP2, UBA52, UBB, UBC, UBE2C, UBE2D1, UBE2E1, UBE2S